Organism: Escherichia coli K-12 MG1655
EC: 1.1.1.251
General function: Involved in zinc ion binding
Specific function: Converts galactitol 1-phosphate to tagatose 6-phosphate

Reactions
Galactose 1-phosphate + NAD => NADH + Hydrogen ion + D-tagatofuranose 6-phosphate

Metabolites
D-tagatofuranose 6-phosphate; D-Tagatose 6-phosphate; Galactitol 1-phosphate; Galactose 1-phosphate; Hydrogen ion; L-Tagatose-6-phosphate; NAD; NADH

Gene Ontology
Function: binding; catalytic activity; cation binding; ion binding; metal ion binding; oxidoreductase activity; transition metal ion binding; zinc ion binding
Process: metabolic process; oxidation reduction

References
PMID 9278503, PMID 16738553, PMID 9097040, PMID 7772602

Protein: Galactitol-1-phosphate 5-dehydrogenase (gatD, b2091, UniProt P0A9S3)